Cwf19l2 mouse PMID:38889293
GO-CAM causal activity model. Organism: Mus musculus.

Activities:
1. activity of Cwf19l2 [mutant phenotype: PMID 38889293]
   is causally upstream of or within mRNA splicing, via spliceosome [mutant phenotype: PMID 38889293]
2. activity of Cwf19l2 [mutant phenotype: PMID 38889293]
   is causally upstream of or within single fertilization [mutant phenotype: PMID 38889293]
3. activity of Cwf19l2 [mutant phenotype: PMID 38889293]
   is causally upstream of or within spermatogenesis [mutant phenotype: PMID 38889293]
4. activity of Cwf19l2 [mutant phenotype: PMID 38889293]
   is causally upstream of or within spliceosomal complex assembly [mutant phenotype: PMID 38889293]
Other statements:
- Cwf19l2 (part of spliceosomal complex) [direct assay: PMID 38889293]

Gene products: Cwf19l2